Candidate Homo sapiens genes, from OCR of the figure and alias matching: IRF3, RIPK3, MLKL, IMPACT, CD86, CD28

Caption: Induction of necrosis by L. monocytogenes and implications on immunity and virulence. LLO can induce traditional necrosis; as such, L. monocytogenes has evolved mechanisms to avoid lytic activity of LLO outside the vacuole, including an acidic pH optimum and ubiquitin-mediated degradation. Strains of L. monocytogenes-induced to express active LLO in the cytosol lead to membrane pore formation and osmotic lysis. In addition, L. monocytogenes induces programmed necrosis. Multiple proposed pathways exist, including a RIPK3-mediated pathway leading to pore formation by MLKL and an IRF3 dependent pathway that occurs by a yet undefined mechanism. Induction of necrosis ultimately leads to a host-protective neutrophil-mediated clearance of L. monocytogenes and an impaired cell-mediated immune response. Impaired immunity is at least in part mediated by diminished numbers of cross-presenting dendritic cells, as well as lower CD86 expression.
Paper: Listeria monocytogenes: The Impact of Cell Death on Infection and Immunity. Courtney E. McDougal, et al. Pathogens. 2018 Mar;7(1):8. PMC5874734, Figure 1
Pathway figure: Induction of necrosis by L
